iS_1188: Oxidative Phosphorylation
Organism: Shigella flexneri 2a str. 2457T
49 reactions and 78 genes.

reaction | equation | compartment | EC | gene rule | PMID
ATPS4rpp: ATP synthase (four protons for one ATP) (periplasm) | ADP [cytosol] + 4 H+ [periplasm] + Phosphate [cytosol] ⇌ ATP [cytosol] + H2O [cytosol] + 3 H+ [cytosol] | several | 3.6.3.14 | ((atpF and atpE and atpB) and (atpC and atpD and atpG and atpA and atpH) and atpI) or ((atpF and atpE and atpB) and (atpC and atpD and atpG and atpA and atpH)) | -
CYTBDpp: Cytochrome oxidase bd (ubiquinol-8: 2 protons) (periplasm) | 2 H+ [cytosol] + 0.5 O2 [cytosol] + Ubiquinol-8 [cytosol] → H2O [cytosol] + 2 H+ [periplasm] + Ubiquinone-8 [cytosol] | several | - | (appC and appB) or (cydA and cydB) | -
CRNBTCT: Gamma-butyrobetainyl-CoA: carnitine CoA transferase | Gamma-butyrobetainyl-CoA + L-Carnitine ⇌ L-Carnitinyl-CoA + Gamma-butyrobetaine | cytosol | 2.8.3.21 | caiB | -
CRNCAR: Carnitine-CoA racemase | L-Carnitinyl-CoA ⇌ D-carnitinyl-CoA | cytosol | 5.1.1 | caiD | -
CRNCBCT: Crotonobetainyl-CoA: carnitine CoA transferase | L-Carnitine + Crotonobetainyl-CoA ⇌ L-Carnitinyl-CoA + Crotonobetaine | cytosol | 2.8.3.21 | caiB | -
CRNCDH: Carnityl-CoA dehydratse | L-Carnitinyl-CoA ⇌ Crotonobetainyl-CoA + H2O | cytosol | 4.2.1.149 | caiD | -
CTBTCAL2: Crotonobetaine-CoA Ligase | ATP + CoA + Crotonobetaine → ADP + Crotonobetainyl-CoA + Phosphate | cytosol | - | caiC | -
CRNCAL2: Carnitine-CoA Ligase | ATP + CoA + L-Carnitine → ADP + L-Carnitinyl-CoA + Phosphate | cytosol | - | caiC | -
CRNDCAL2: D-Carnitine-CoA Ligase | ATP + CoA + D-Carnitine → ADP + D-carnitinyl-CoA + Phosphate | cytosol | - | caiC | -
FDH4pp: Formate dehydrogenase (quinone-8) (periplasm) | Formate [periplasm] + 2 H+ [cytosol] + Ubiquinone-8 [cytosol] → CO2 [periplasm] + H+ [periplasm] + Ubiquinol-8 [cytosol] | several | - | (fdoI and fdoH and fdnG) or (fdnG and fdnH and fdnI) | -
G3PD5: Glycerol-3-phosphate dehydrogenase (ubiquinone-8) | Glycerol 3-phosphate + Ubiquinone-8 → Dihydroxyacetone phosphate + Ubiquinol-8 | cytosol | - | (glpA and glpB and glpC) or glpD | -
HYD1pp: Hydrogenase (ubiquinone-8: 2 protons) (periplasm) | Hydrogen [cytosol] + 2 H+ [cytosol] + Ubiquinone-8 [cytosol] → 2 H+ [periplasm] + Ubiquinol-8 [cytosol] | several | - | (hyaA and hyaB and hyaC) or (hybC and hybB and hybA and S3245) | -
L_LACD2: L-Lactate dehydrogenase (ubiquinone) | L-Lactate + Ubiquinone-8 → Pyruvate + Ubiquinol-8 | cytosol | 1.1.2.3 | lldD or (ykgE and ykgF and ykgG) | -
POX: Pyruvate oxidase | H2O + Pyruvate + Ubiquinone-8 → Acetate + CO2 + Ubiquinol-8 | cytosol | - | poxB | -
LDH_D2: D-lactate dehydrogenase | D-Lactate + Ubiquinone-8 → Pyruvate + Ubiquinol-8 | cytosol | - | dld | -
GLCDpp: Glucose dehydrogenase (ubiquinone-8 as acceptor) (periplasm) | D-Glucose [periplasm] + H2O [periplasm] + Ubiquinone-8 [cytosol] → D-Gluconate [periplasm] + H+ [periplasm] + Ubiquinol-8 [cytosol] | several | - | gcd | -
NADPHQR2: NADPH Quinone Reductase (Ubiquinone-8) | H+ + NADPH + Ubiquinone-8 → NADP+ + Ubiquinol-8 | cytosol | - | mdaB | -
NADTRHD: NAD transhydrogenase | NAD+ + NADPH → NADH + NADP+ | cytosol | 1.6.1.3, 1.6.1.2, 1.6.1.1 | udhA or (pntB and pntA) | -
NADH16pp: NADH dehydrogenase (ubiquinone-8 & 3 protons) (periplasm) | 4 H+ [cytosol] + NADH [cytosol] + Ubiquinone-8 [cytosol] → 3 H+ [periplasm] + NAD+ [cytosol] + Ubiquinol-8 [cytosol] | several | 1.6.5.3 | nuoN and nuoM and nuoL and nuoK and nuoJ and nuoI and nuoH and nuoG and nuoF and nuoE and nuoC and nuoB and nuoA | -
NADH5: NADH dehydrogenase (ubiquinone-8 ) | H+ + NADH + Ubiquinone-8 → NAD+ + Ubiquinol-8 | cytosol | - | ndh | -
NO3R1pp: Nitrate reductase (Ubiquinol-8) (periplasm) | 2 H+ [cytosol] + Nitrate [cytosol] + Ubiquinol-8 [cytosol] → H2O [cytosol] + 2 H+ [periplasm] + Nitrite [cytosol] + Ubiquinone-8 [cytosol] | several | - | narG and narH and narJ and narI | -
NTRIR2x: Nitrite Reductase (NADH) | 5 H+ + 3 NADH + Nitrite → 2 H2O + 3 NAD+ + Ammonium | cytosol | 1.7.1.4, 1.7.1.15 | nirB and nirD | -
PPK2: Polyphosphate kinase | ATP + Diphosphate ⇌ ADP + Inorganic triphosphate | cytosol | - | ppk | -
PPK: Polyphosphate kinase | ATP + Phosphate ⇌ ADP + Diphosphate | cytosol | - | ppk | -
QMO2: Quinol monooxygenase (Ubiquinol-8) | 2 O2 + Ubiquinol-8 → 2 H+ + 2 Superoxide anion + Ubiquinone-8 | cytosol | - | ygiN | -
SUCDi: Succinate dehydrogenase (irreversible) | Ubiquinone-8 + Succinate → Fumarate + Ubiquinol-8 | cytosol | - | sdhC and sdhD and sdhA and sdhB | -
THD2pp: NAD(P) transhydrogenase (periplasm) | 2 H+ [periplasm] + NADH [cytosol] + NADP+ [cytosol] → 2 H+ [cytosol] + NAD+ [cytosol] + NADPH [cytosol] | several | 1.6.1.1 | pntB and pntA | -
TRDR: Thioredoxin reductase (NADPH) | H+ + NADPH + Oxidized thioredoxin → NADP+ + Reduced thioredoxin | cytosol | 1.8.1.9, 1.6.4.5 | (trxA and trxB) or (trxB and trxC) | -
CYTBD2pp: Cytochrome oxidase bd (menaquinol-8: 2 protons) (periplasm) | 2 H+ [cytosol] + Menaquinol 8 [cytosol] + 0.5 O2 [cytosol] → H2O [cytosol] + 2 H+ [periplasm] + Menaquinone 8 [cytosol] | several | - | appC and appB | -
FDH5pp: Formate Dehydrogenase (menaquinone-8) (periplasm) | Formate [periplasm] + 2 H+ [cytosol] + Menaquinone 8 [cytosol] → CO2 [periplasm] + H+ [periplasm] + Menaquinol 8 [cytosol] | several | - | (fdnG and fdnH and fdnI) or (fdoI and fdoH and fdnG) | -
DMSOR1: Dimethyl sulfoxide reductase (Menaquinol 8) | Dimethyl sulfoxide + Menaquinol 8 → Dimethyl sulfide + H2O + Menaquinone 8 | cytosol | - | ynfE and ynfF and S1742 and S1743 | -
G3PD6: Glycerol-3-phosphate dehydrogenase (menaquinone-8) | Glycerol 3-phosphate + Menaquinone 8 → Dihydroxyacetone phosphate + Menaquinol 8 | cytosol | - | glpA and glpB and glpC | -
DMSOR1pp: Dimethyl sulfoxide reductase (Menaquinol 8) (periplasm) | Dimethyl sulfoxide [periplasm] + Menaquinol 8 [cytosol] → Dimethyl sulfide [periplasm] + H2O [periplasm] + Menaquinone 8 [cytosol] | several | - | bisZ and yecK | -
HYD2pp: Hydrogenase (menaquinone8: 2 protons) (periplasm) | Hydrogen [cytosol] + 2 H+ [cytosol] + Menaquinone 8 [cytosol] → 2 H+ [periplasm] + Menaquinol 8 [cytosol] | several | - | (hyaA and hyaB and hyaC) or (hybC and hybB and hybA and S3245) | -
NO3R2pp: Nitrate reductase (Menaquinol-8) (periplasm) | 2 H+ [cytosol] + Menaquinol 8 [cytosol] + Nitrate [cytosol] → H2O [cytosol] + 2 H+ [periplasm] + Menaquinone 8 [cytosol] + Nitrite [cytosol] | several | - | narG and narH and narJ and narI | -
L_LACD3: L-Lactate dehydrogenase (menaquinone) | L-Lactate + Menaquinone 8 → Menaquinol 8 + Pyruvate | cytosol | 1.1.2.3 | lldD or (ykgE and ykgF and ykgG) | -
QMO3: Quinol monooxygenase (menaquinol 8) | Menaquinol 8 + 2 O2 → 2 H+ + Menaquinone 8 + 2 Superoxide anion | cytosol | - | ygiN | -
NADPHQR3: NADPH Quinone Reductase (Menaquinone-8) | H+ + Menaquinone 8 + NADPH → Menaquinol 8 + NADP+ | cytosol | - | mdaB | -
TMAOR1: Trimethylamine N-oxide reductase (menaquinol 8) | H+ + Menaquinol 8 + Trimethylamine N-oxide → H2O + Menaquinone 8 + Trimethylamine | cytosol | - | ynfE and ynfF and S1742 and S1743 | -
NADH10: NADH dehydrogenase (menaquinone-8 & 0 protons) | H+ + Menaquinone 8 + NADH → Menaquinol 8 + NAD+ | cytosol | - | ndh | -
TMAOR1pp: Trimethylamine N-oxide reductase (menaquinol 8) (periplasm) | H+ [periplasm] + Menaquinol 8 [cytosol] + Trimethylamine N-oxide [periplasm] → H2O [periplasm] + Menaquinone 8 [cytosol] + Trimethylamine [periplasm] | several | - | bisZ and yecK | -
NADH17pp: NADH dehydrogenase (menaquinone-8 & 3 protons) (periplasm) | 4 H+ [cytosol] + Menaquinone 8 [cytosol] + NADH [cytosol] → 3 H+ [periplasm] + Menaquinol 8 [cytosol] + NAD+ [cytosol] | several | 1.6.5.3 | nuoN and nuoM and nuoL and nuoK and nuoJ and nuoI and nuoH and nuoG and nuoF and nuoE and nuoC and nuoB and nuoA | -
DMSOR2pp: Dimethyl sulfoxide reductase (Demethylmenaquinol 8) (periplasm) | 2-Demethylmenaquinol 8 [cytosol] + Dimethyl sulfoxide [periplasm] → 2-Demethylmenaquinone 8 [cytosol] + Dimethyl sulfide [periplasm] + H2O [periplasm] | several | - | bisZ and yecK | -
G3PD7: Glycerol-3-phosphate dehydrogenase (demethylmenaquinone-8) | 2-Demethylmenaquinone 8 + Glycerol 3-phosphate → 2-Demethylmenaquinol 8 + Dihydroxyacetone phosphate | cytosol | 1.1.99.5 | glpA and glpB and glpC | -
TMAOR2pp: Trimethylamine N-oxide reductase (demethylmenaquinol 8) (periplasm) | 2-Demethylmenaquinol 8 [cytosol] + H+ [periplasm] + Trimethylamine N-oxide [periplasm] → 2-Demethylmenaquinone 8 [cytosol] + H2O [periplasm] + Trimethylamine [periplasm] | several | - | bisZ and yecK | -
HYD3pp: Hydrogenase (Demethylmenaquinone-8: 2 protons) (periplasm) | 2-Demethylmenaquinone 8 [cytosol] + Hydrogen [cytosol] + 2 H+ [cytosol] → 2-Demethylmenaquinol 8 [cytosol] + 2 H+ [periplasm] | several | 1.18.99.1 | (hyaA and hyaB and hyaC) or (hybC and hybB and hybA and S3245) | -
NADPHQR4: NADPH Quinone Reductase (2-Demethylmenaquinone-8) | 2-Demethylmenaquinone 8 + H+ + NADPH → 2-Demethylmenaquinol 8 + NADP+ | cytosol | - | mdaB | -
NADH18pp: NADH dehydrogenase (demethylmenaquinone-8 & 3 protons) (periplasm) | 2-Demethylmenaquinone 8 [cytosol] + 4 H+ [cytosol] + NADH [cytosol] → 2-Demethylmenaquinol 8 [cytosol] + 3 H+ [periplasm] + NAD+ [cytosol] | several | 1.6.5.3 | nuoN and nuoM and nuoL and nuoK and nuoJ and nuoI and nuoH and nuoG and nuoF and nuoE and nuoC and nuoB and nuoA | -
NADH9: NADH dehydrogenase (demethylmenaquinone-8 & 0 protons) | 2-Demethylmenaquinone 8 + H+ + NADH → 2-Demethylmenaquinol 8 + NAD+ | cytosol | - | ndh | -

Genes: atpF, atpE, atpB, atpC, atpD, atpG, atpA, atpH, atpI, appC, appB, cydA, cydB, ynfE, ynfF, S1742, S1743, bisZ, yecK, caiB, caiC, caiD, fdoI, fdoH, fdnG, fdnH, fdnI, glpA, glpB, glpC, glpD, hyaA, hyaB, hyaC, hybC, hybB, hybA, S3245, lldD, ykgE, ykgF, ykgG, dld, gcd, mdaB, udhA, pntB, pntA, ndh, nuoN, nuoM, nuoL, nuoK, nuoJ, nuoI, nuoH, nuoG, nuoF, nuoE, nuoC, nuoB, nuoA, narG, narH, narJ, narI, poxB, ppk, nirB, nirD, ygiN, sdhC, sdhD, sdhA, sdhB, trxA, trxB, trxC